EC 3.1.4.3: phospholipase C (BRENDA) (part 8 of 9)
Reaction: a phosphatidylcholine + H2O = 1,2-diacyl-sn-glycerol + phosphocholine

Molecular weight:
- 100000 Da (PLC beta 1 isoform); Bos taurus [Lee 1994]
- 127000 Da (gel filtration); Tetrahymena pyriformis [Alam 1993]
- 128000 Da (SDS-PAGE); Tetrahymena pyriformis [Alam 1993]
- 130000 Da (PLC beta 4, isoforms with slightly different MW exist); Bos taurus [Lee 1994]
- 135000 Da (Western blot analysis); Chaetopterus variopedatus [Yin 2009]
- 140000 Da (PLC beta 1 isoform); Bos taurus [Lee 1994]
- 140000 Da (recombinant PLC -beta 1b, SDS-PAGE); Rattus norvegicus [Bahk 1994]
- 145000 Da (PLC gamma 1); Bos taurus [Lee 1994]
- 150000 Da (PLC beta 1 isoform); Bos taurus [Lee 1994]
- 150000 Da (PLC beta 1, SDS-PAGE); Homo sapiens [Meij 1996]
- 150000 Da (PLC gamma 1, SDS-PAGE); Mus musculus [Dupont 1996]
- 150000 Da (Western blot analysis); Chaetopterus variopedatus [Yin 2009]
- 150000 Da (recombinant PLC -beta 1a, SDS-PAGE); Rattus norvegicus [Bahk 1994]
- 152000 Da (PLC beta 3); Bos taurus [Lee 1994]
- 17000 Da (1 * 79000 + 1 * 17000, SDS-PAGE); Pseudomonas aeruginosa [Stonehouse 2002]
- 18000 Da (gel filtration, C-1 and C-2); Streptomyces hachijoensis [Okawa 1975]
- 23000 Da; Bacillus cereus [Little 1979, Otnaess 1977]
- 23000 Da (gel filtration); Bacillus cereus [Zwaal 1974]
- 23000 Da (ultracentrifugation, SDS-PAGE, amino acid calculation); Bacillus cereus [Little 1981]
- 28500 Da; Bacillus cereus [Tan 1998]
- 28500 Da (x * 28500, deduced from gene sequence); Bacillus cereus [Martin 2000]
- 29000 Da (SDS-PAGE); Listeria monocytogenes [Geoffroy 1991]
- 31000 Da (gel filtration); Clostridium perfringens [Takahashi 1981, Yamakawa 1977]
- 32000 Da (SDS-PAGE); Pseudoalteromonas sp. [Mo 2009]
- 35000 Da; Pseudomonas chlororaphis subsp. aureofaciens [Sonoki 1976]
- 35000 Da (gel filtration); Pseudomonas chlororaphis subsp. aureofaciens [Sonoki 1975]
- 36000 Da (gel filtration); Pseudomonas fluorescens [Ivanov 1996]
- 38000 Da (immunoblot analysis); Mycobacterium tuberculosis [Srinivas 2008]
- 38000 Da (x * 38000, SDS-PAGE); Bacillus thuringiensis [Rastogi 2005]
- 39000 Da (SDS-PAGE); Trypanosoma brucei [Fox 1986]
- 40000 Da (two PC-PLC isoforms, 40 and 66 kDa. The same PC-PLC isoforms are also detected in some leukemia cells, such as K562 and DAUDI. In U937 cells only the 40 kDa isoform is detected); Homo sapiens [Ramoni 2001]
- 42000 Da (SDS-PAGE); Pseudomonas fluorescens [Rossignol 2008]
- 43000 Da (SDS-PAGE); Clostridium perfringens [Krug 1984, Takahashi 1981, Yamakawa 1977]
- 46000 Da (x * 46000, deduced from gene sequence); Plasmodium falciparum [Hanada 2002]
- 47000 Da (gel filtration); Clostridium perfringens [Krug 1984]
- 50000 Da (Western blotting analysis using anti-hNPP6 monoclonal antibody); Homo sapiens [Sakagami 2005]
- 50000-54000 Da (SDS-PAGE); Legionella pneumophila [Baine 1988]
- 60090 Da (x * 60090, sequence calculation); Legionella pneumophila [Aurass 2013]
- 66000 Da (Western blot analysis); Homo sapiens [Spadaro 2008]
- 66000 Da (two PC-PLC isoforms, 40 and 66 kDa. The same PC-PLC isoforms are also detected in some leukemia cells, such as K562 and DAUDI); Homo sapiens [Ramoni 2001]
- 70000 Da (x * 70000, SDS-PAGE); Pseudomonas aeruginosa [Lucchesi 1994]
- 72800 Da (x * 72800, truncated recombinant protein with His6-tag, SDS-PAGE); Pseudomonas aeruginosa [Dubouix 2004]
- 76000 Da (gel filtration); Pseudomonas aeruginosa [Berka 1982]
- 77000 Da (x * 77000, calculated); Burkholderia pseudomallei [Korbsrisate 2007]
- 78000 Da (SDS-PAGE, gel filtration); Pseudomonas aeruginosa [Berka 1982]
- 78000 Da (x * 78000, SDS-PAGE); Pseudomonas aeruginosa [Coleman 1983]
- 78000 Da (x * 78000, nonhemolytic PLC, SDS-PAGE); Pseudomonas aeruginosa [Ostroff 1990]
- 79000 Da (1 * 79000 + 1 * 17000, SDS-PAGE); Pseudomonas aeruginosa [Stonehouse 2002]
- 80000 Da (x * 80000, SDS-PAGE); Pseudomonas aeruginosa [Chin 1988]
- 83000 Da (SDS-PAGE); Homo sapiens [Pawelczyk 1997]
- 85000 Da (PLC delta 1 and PLC delta 2); Bos taurus [Lee 1994]
- 85100 Da (PLC delta 3, gel electrophoresis); Homo sapiens [Ghosh 1997]
- 85500 Da (PLC delta 1, gel electrophoresis); Homo sapiens [Ghosh 1997]

pH optimum:
- broad pH optimum; Ureaplasma urealyticum [Pokotylo 2013]
- 4.4 (substrate: 1,2-dioleoyl-3-phosphatidylcholine); Rattus norvegicus [Matsuzawa 1980]
- 4.5 (substrate: phosphatidylcholine); Tetrahymena pyriformis [Arai 1986]
- 4.5-5; Pseudomonas aeruginosa [Berk 1964]
- 5; Bacillus cereus, Listeria monocytogenes [Durban 2007, Huang 2016]
- 6 (mPC-PLC); Uronema marinum [Seo 2005]
- 6-6.3 (substrate: L-a-phosphatidylcholine); Pseudomonas fluorescens [Ivanov 1996]
- 6-7 (substrate: lecithin); Listeria monocytogenes [Geoffroy 1991]
- 6.6 (substrate: insoluble long-chain phosphatidylcholine); Bacillus cereus [Little 1981]
- 7 (cPC-PLC); Uronema marinum [Seo 2005]
- 7 (substrate: dipalmitoylphosphatidylcholine); Tetrahymena pyriformis [Alam 1993]
- 7-8 (substrate: phosphatidylcholine); Clostridium perfringens [Takahashi 1981]
- 7.2; Pseudomonas sp. [Sugimori 2006]
- 7.4 (assay at); Pseudomonas aeruginosa [Ibarguren 2011]
- 7.5; Plasmodium falciparum [Hanada 2002]
- 7.5 (assay at); Legionella pneumophila [Aurass 2013]
- 7.5-8 (substrate: phosphatidylcholine); Pseudomonas chlororaphis subsp. aureofaciens [Sonoki 1975]
- 7.5-8 (substrate: water-soluble short-chain phosphatidylcholine); Bacillus cereus [Little 1981]
- 7.8-8.8 (substrate: sphingomyelin); Clostridium perfringens [Hanahan 1971]
- 8; Pseudoalteromonas sp. [Mo 2009]
- 8 (C-1, substrate: lecithin); Streptomyces hachijoensis [Okawa 1975]
- 8 (substrate: dicaproyl phosphatidylcholine); Bacillus cereus [Otnaess 1977]
- 8 (substrate: insoluble long-chain phosphatidylcholine); Bacillus cereus [Little 1981]
- 8-8.3 (subatrate: dipalmitoylphosphatidylcholine); Bacillus cereus [Otnaess 1977]
- 8-8.5 (substrate: phosphatidylethanolamine); Pseudomonas chlororaphis subsp. aureofaciens [Sonoki 1975]
- 8.4 (substrate: p-nitrophenylphosphorylcholine); Legionella pneumophila [Baine 1988]
- 8.5-9.5; Homo sapiens [Sakagami 2005]
- 9.8 (assay at); Sinorhizobium meliloti [Zavaleta-Pastor 2010]

pH range:
- 4.5-7 (pH 4.5: about 60% of maximal activity, pH 7.0: about 60% of maximal activity, mPC-PLC); Uronema marinum [Seo 2005]
- 6.5-7.5 (pH 6.5: about 65% of maximal activity, pH 7.5: about 80% of maximal activity, cPC-PLC); Uronema marinum [Seo 2005]
- 6.5-8.5 (pH 6.5: about 50% of maximal activity, pH 8.5: about 50% of maximal activity); Pseudomonas sp. [Sugimori 2006]

Temperature optimum:
- comparison of the secreted hemolytic activities of MFN1032 and the plcC mutants at various growth temperatures; Pseudomonas fluorescens [Rossignol 2008]
- 28 °C (assay at); Pseudomonas aeruginosa [Ibarguren 2011]
- 30 °C (assay at); Sinorhizobium meliloti [Zavaleta-Pastor 2010]
- 35-60 °C (substrate: dimyristoylphosphatidylcholine); Bacillus cereus [Otnaess 1977]
- 37 °C (assay at); Legionella pneumophila [Aurass 2013]
- 37 °C (cPC-PLC); Uronema marinum [Seo 2005]
- 37 °C (mPC-PLC); Uronema marinum [Seo 2005]
- 45 °C; Pseudoalteromonas sp. [Mo 2009]
- 47 °C (substrate: dipalmitoylphosphatidylcholine); Bacillus cereus [Otnaess 1977]
- 50 °C; Pseudomonas sp. [Sugimori 2006]
- 50 °C (C-1); Streptomyces hachijoensis [Okawa 1975]
- 60 °C; Bacillus cereus [Durban 2007]

Temperature range:
- 10-76 °C; Bacillus cereus [Otnaess 1977]
- 25-37 °C (25°C: about 55% of maximal activity, 37°C: optimum, cPC-PLC); Uronema marinum [Seo 2005]
- 30-37 °C (30°C: about 55% of maximal activity, 37°C: optimum, mPC-PLC); Uronema marinum [Seo 2005]
- 35-60 °C (35°C: about 50% of maximal activity, 60°C: about 50% of maximal activity); Pseudomonas sp. [Sugimori 2006]

pI:
- 5.2 (isoform NPC3a, calculated from amino acid sequence); Gossypium hirsutum [Song 2017]
- 5.5 (calculation from amino acid sequence, hemolytic PLC); Pseudomonas aeruginosa [Ostroff 1990]
- 5.8 (isoform NPC3b, calculated from amino acid sequence); Gossypium hirsutum [Song 2017]
- 5.93 (sequence analysis); Chaetopterus variopedatus [Yin 2009]
- 5.94 (sequence analysis); Chaetopterus variopedatus [Yin 2009]
- 6 (calculated); Burkholderia pseudomallei [Korbsrisate 2007]
- 6.2 (calculated); Burkholderia pseudomallei [Korbsrisate 2007]
- 6.4 (isoform NPC1a, calculated from amino acid sequence); Gossypium hirsutum [Song 2017]
- 6.4 (isoform NPC1b, calculated from amino acid sequence); Gossypium hirsutum [Song 2017]
- 6.4 (isoform NPC2a, calculated from amino acid sequence); Gossypium hirsutum [Song 2017]
- 6.4 (isoform NPC4, calculated from amino acid sequence); Gossypium hirsutum [Song 2017]
- 6.5 (isoform NPC2b, calculated from amino acid sequence); Gossypium hirsutum [Song 2017]
- 6.55 (sequence calculation); Legionella pneumophila [Aurass 2013]
- 6.7 (isoform NPC6a, calculated from amino acid sequence); Gossypium hirsutum [Song 2017]
- 6.7 (isoform NPC6c, calculated from amino acid sequence); Gossypium hirsutum [Song 2017]
- 6.7 (isoform NPC6d, calculated from amino acid sequence); Gossypium hirsutum [Song 2017]
- 6.8 (isoform NPC6b, calculated from amino acid sequence); Gossypium hirsutum [Song 2017]
- 8.8 (calculation from amino acid sequence, nonhemolytic PLC); Pseudomonas aeruginosa [Ostroff 1990]

pH stability:
- 1-2 (5°C, 3 h, about 55% loss of activity); Pseudomonas sp. [Sugimori 2006]
- 6 (5°C, 3 h, about 70% loss of activity); Pseudomonas sp. [Sugimori 2006]
- 6.5-9; Pseudomonas chlororaphis subsp. aureofaciens [Sonoki 1975]
- 7 (5°C, 3 h, about 35% loss of activity); Pseudomonas sp. [Sugimori 2006]
- 7 (C-1, stable); Streptomyces hachijoensis [Okawa 1975]
- 8-9 (5°C, 3 h, stable); Pseudomonas sp. [Sugimori 2006]

Thermal stability:
- 100 °C (1 min, activity is destroyed); Pseudomonas aeruginosa [Lucchesi 1994]
- 100 °C (5 min, complete loss of activity); Burkholderia cepacia [Weingart 1999]
- 100 °C (almost complete restoration of activity of enzyme deactivated at 60-70°C); Clostridium perfringens [Takahashi 1981]
- 100 °C (for 5 min, in 2 M guanidinium chloride, no loss of activity after dialysis against Zn2+-containing buffer); Bacillus cereus [Little 1979]
- 20 °C (pH values between 5.0-9.0, stable for 2 hours, pH values between 6.0-7.0, 95% of activity remains after 24 hours); Streptomyces hachijoensis [Okawa 1975]
- 22 °C (96 h, completely stable); Burkholderia cepacia [Weingart 1999]
- 24 °C (for 60 min, recombinant PLC delta 1 and delta 3 with poly-His-tail, no loss of activity); Homo sapiens [Ghosh 1997]
- 37 °C (96 h, completely stable); Burkholderia cepacia [Weingart 1999]
- 37 °C (for 30 min, recombinant PLC delta 1 and delta 3 with poly-His-tail, no loss of activity); Homo sapiens [Ghosh 1997]
- 37 °C (for 60 min, pH 5.0-10.0); Clostridium perfringens [Takahashi 1981]
- 37 °C (for 90 min, 75% of activity remains); Streptomyces hachijoensis [Okawa 1975]
- 4 °C (96 h, completely stable); Burkholderia cepacia [Weingart 1999]
- 50 °C (C-1, for 30 min, stable); Streptomyces hachijoensis [Okawa 1975]
- 50 °C (stable); Bacillus cereus [Tan 1998]
- 52 °C (pH 7.2, 30 min, 50% loss of activity); Pseudomonas sp. [Sugimori 2006]
- 60 °C (for 100 hours, lyophilized enzyme, no significant loss of activity); Bacillus cereus [Shiloach 1973]
- 60-70 °C (deactivation); Clostridium perfringens [Takahashi 1981]
- 70 °C (complete loss of activity); Streptomyces hachijoensis [Okawa 1975]
- 70 °C (for 10 min, deactivation); Pseudomonas chlororaphis subsp. aureofaciens [Sonoki 1975]
- 70 °C (for 20 min, no significant loss of activity); Bacillus cereus [Zwaal 1974]
- 76 °C (for 6 min, with 0.1 mM free Zn2+: loss of 21% of activity, without Zn2+: loss of 63% of activity); Bacillus cereus [Otnaess 1977]
- 95 °C (1 min, complete loss of activity); Pseudomonas aeruginosa [Dubouix 2004]

Stability:
- 1,10-phenanthroline, denaturation; Clostridium perfringens, Bacillus cereus, Pseudomonas chlororaphis subsp. aureofaciens [Krug 1984, Takahashi 1981, Little 1981, Otnaess 1977, Sonoki 1976, Sonoki 1975, Zwaal 1974]
- activity is unaffected by treatment with 0.1% solutions of trypsin, deoxyribonuclease and ribonuclease; Pseudomonas aeruginosa [Berk 1964]
- CHAPS, 20 mM, or Triton X-100, 20 mM, no loss of activity; Pseudomonas aeruginosa [Dubouix 2004]
- guanidine HCl, stable; Bacillus cereus [Otnaess 1977]
- guanidinium chloride, denaturation at a concentration of 1-2 M, reversible by free Zn2+; Bacillus cereus [Little 1979]
- sodium dodecyl sulfate; Legionella pneumophila, Clostridium perfringens, Bacillus cereus, Streptomyces hachijoensis [Baine 1988, Takahashi 1981, Otnaess 1977, Okawa 1975, Zwaal 1974]
- sodium dodecyl sulfate, denaturation; Bacillus cereus [Otnaess 1977]
- sodium dodecyl sulfate, enzyme resistant to denaturation in presence of 1 mM Zn2+; Bacillus cereus [Otnaess 1977]
- the enzyme is unstable, it can be stabilized by addition of sorbitol to 60% w/w in 25 mM Tris/HCl buffer, pH 7.2; Pseudomonas aeruginosa [Chin 1988]
- urea, enzyme stable in presence of 1 mM Zn2+; Bacillus cereus [Otnaess 1977]
- urea, PLC is catalytically active in 8 M urea; Bacillus cereus [Little 1981, Little 1979, Otnaess 1977]

Storage:
- -20°C or 4°C, 0.3 M triethanolamine or 0.05 M Tris-HCl, pH 7, stable for up to 12 months; Pseudomonas fluorescens [Ivanov 1996]
- -20°C, 1-2 mg purified enzyme/ml, indefinitely stable; Bacillus cereus [Little 1981]
- -20°C, 100 U/ml distilled water, stable for at least 6 months; Bacillus cereus [Shiloach 1973]
- -20°C, 50% glycerol, 6 months, no loss of activity; Bacillus cereus [Zwaal 1974]
- -20°C, 70 mg crude enzyme/ml, stable for at least a year; Clostridium perfringens [Takahashi 1981]
- -20°C, buffer B, purified recombinant PLC d1 and d3 with poly-His-tail, activity stable over 2 years, more than 15 freeze/thaw cycles between -20°C and 4°C reduce activity by 10-20%; Homo sapiens [Ghosh 1997]
- -20°C, crude enzyme, stable for more than 6 months; Clostridium perfringens [Yamakawa 1977]
- -20°C, crude extract, enzyme activity stable over 2 years; Homo sapiens [Ghosh 1997]
- -20°C, in barbital-buffered saline, pH 7.4, 1 mM ZnSO4, stable for more than one year; Bacillus cereus [Otnaess 1977]
- -20°C, in Na2B4O7/HCl buffer, pH 7.5, 40% glycerol, no loss of activity after 6 months; Pseudomonas chlororaphis subsp. aureofaciens [Sonoki 1975]
- -20°C, more than 1-2 mg purified enzyme/ml, stable for at least 3 months; Clostridium perfringens [Takahashi 1981]
- -20°C, stable for more than 6 months, crude enzyme; Clostridium perfringens [Takahashi 1981]
- -60°C, for one year, activity only slightly decreased; Rattus norvegicus [Matsuzawa 1980]
- -70°C; Bos taurus [Lee 1994]
- -70°C, buffer containing 5% glycerol and 0,1% sucrose monolaureate, stable for less than 2 weeks; Rattus norvegicus [Im 1992]
- -80°C; Homo sapiens, Tetrahymena pyriformis [Meij 1996, Alam 1993]
- 20°C, 50% glycerol, 1 week, no significant loss of activity; Bacillus cereus [Zwaal 1974]
- 20°C, 50% glycerol, after 1 week: 1% loss of activity per day; Bacillus cereus [Zwaal 1974]
- 4°C, 100 U/ml distilled water, stable for several days; Bacillus cereus [Shiloach 1973]
- 4°C, full activity after 1-2 months; Trypanosoma brucei [Fox 1986]
- 4°C, impure preparations, 77% saturated with (NH4)2SO4, stable; Bacillus cereus [Zwaal 1974]
- 4°C, lyophilized crude preparation, stable for at least 6 months; Streptomyces hachijoensis [Okawa 1975]
- frozen, neutral pH, almost full activity after 2 years; Streptomyces hachijoensis [Okawa 1975]

Organic solvents:
- chloroform (assay of enzyme in presence of organic solvent, two-phase-system); Bacillus cereus [Haftendorn 2002]
- diethyl ether (activating); Clostridium perfringens [Hanahan 1971]
- diethyl ether (assay of enzyme in presence of organic solvent, two-phase-system); Bacillus cereus [Haftendorn 2002]
- ethyl alcohol; Clostridium perfringens, Streptomyces hachijoensis [Krug 1984, Okawa 1975]
- ethyl alcohol (inhibitory at concentrations above 2%); Pseudomonas chlororaphis subsp. aureofaciens [Sonoki 1976]
- ethyl ether (C-1 activating at a concentration of 20% v/v); Streptomyces hachijoensis [Okawa 1975]
- ethyl ether-ethanol; Streptomyces hachijoensis [Okawa 1975]
- mercaptoethanol (inhibitory); Clostridium perfringens [Hanahan 1971]

Crystal structure:
- 1.9 A resolution, R-factor of 15.7%; Bacillus cereus [Hansen 1993a]
- 1.9 A resolution, R-factor of 20.3%; Bacillus cereus [Hansen 1993b]
- 2.1 A resolution for phosphate inhibited PLC, 2.8 A resolution for iodide and iodate-inhibited PLC, R-factor of 20.3%; Bacillus cereus [Hansen 1992]
- crystal structure of a complex between the enzyme and a competitive inhibitor. 1.9 A resolution, R-factor of 15.7%; Bacillus cereus [Hansen 1993a]

Cloning:
- expressed in Arabidopsis thaliana; Setaria italica [Hu 2015]
- expressed in Escherichia coli BL21-AI cells; Listeria monocytogenes [Huang 2016]
- expressed in Pichia pastoris strain GS115; Bacillus cereus [Elena 2016]
- expressed in Pichia pastoris strain GS115H; Bacillus cereus [Elena 2017]
- expression in Bacillus subtilis; Bacillus cereus [Durban 2007]
- expression in Escherichia coli; Burkholderia cepacia, Burkholderia pseudomallei [Weingart 1999, Korbsrisate 1999]
- expression in Escherichia coli K-12; Pseudomonas aeruginosa [Coleman 1983]
- expression in Mycobacterium smegmatis; Mycobacterium tuberculosis [Srinivas 2008]
- expression of alpha-toxin in Escherichia coli; Clostridium perfringens [Urbina 2011]
- expression of the N-terminal domain in Escherichia coli; Clostridium perfringens [Pokotylo 2013]
- functional SMc00171 expression in Escherichia coli; Sinorhizobium meliloti [Zavaleta-Pastor 2010]
- gene lpg0012 or plcC, DNA and amino acid sequence determination and analysis, recombinant expression of N-terminally His6-tagged enzyme in Escherichia coli strain BL21, subcloning in Escherichia coli strain DH5alpha. Expression of Strep-tagged enzyme mutants H179N and S336A does not yield any detectable protein; Legionella pneumophila [Aurass 2013]
- into pBluescript KS, for sequencing; Mus musculus [Dupont 1996]
- mpcA and mpcB are individually cloned in Mycobacterium smegmatis; Mycobacterium tuberculosis [Johansen 1996]
- nonhemolytic PLC; Pseudomonas aeruginosa [Ostroff 1990]
- PCR product cloned using the original TA cloning Kit, subcloned into the pCR2.1 vector; Chaetopterus variopedatus [Yin 2009]
- phylogenetic analysis; Nicotiana tabacum, Glycine max, Sorghum bicolor, Oryza sativa, Petunia x hybrida, Physcomitrium patens, Vitis vinifera, Populus trichocarpa, Picea sitchensis, Selaginella moellendorffii, Arabidopsis thaliana [Pokotylo 2013]
- production of the recombinant protein in Escherichia coli is no more successful because of frequent inclusion bodies and accumulation of inactive phospholipase C in the periplasmic space; Pseudomonas aeruginosa [Dubouix 2004]
- tranformed in Escherichia coli; Homo sapiens [Pawelczyk 1997, Ghosh 1997, Meij 1996]
- transfected into CV-1 cells; Rattus norvegicus [Bahk 1994]
- transformed into Escherichia coli; Bacillus cereus [Tan 1998]

References:
[Arai 1986] Arai, H.; Inoue, K.; Nishikawa, K.; Banno, Y.; Nozawa, Y.; Nojima, S. Properties of acid phospholipases in lysosome and extracellular medium of Tetrahymena pyriformis (1986), J. Biochem., 99, 125-133.
[Hanahan 1971] Hanahan, D.J. Phospholipases (1971), The Enzymes, 3rd Ed. (Boyer, P. D. , ed. ), 5, 71-85.
[Tan 1998] Tan, C.A.; Roberts, M.F. Engineering of the nonspecific phospholipase C from Bacillus cereus: Replacement of glutamic acid-4 by alanine results in loss of interfacial catalysis and enhanced phosphomonoesterase activity (1998), Biochemistry, 37, 4275-4279.
[Pawelczyk 1997] Pawelczyk, T.; Matecki, A. Expression, purification and kinetic properties of human recombinant phospholipase C delta 3 (1997), Acta Biochim. Pol., 44, 221-229.
[Ghosh 1997] Ghosh, S.; Pawalczyk, T.; Lowenstein, J.M. Phospholipase C isoforms d1 and d3 from human fibroblasts (1997), Protein Expr. Purif., 9, 262-278.
[Meij 1996] Meij, J.T.A.; Ross, E.T. Purification and characterization of phospholipase C-¯1 mutants expressed in E.coli (1996), Biochem. Biophys. Res. Commun., 225, 705-711.
[Dupont 1996] Dupont, G.; McGuinnes, O.M.; Johnson, M.H.; Berridge, M.J.; Borgese, F. Phospholipase C in mouse oocytes: Characterization of beta and gamma isoforms and their possible involvement in sperm-induced Ca2+ spiking (1996), Biochem. J., 316, 583-591.
[Ivanov 1996] Ivanov, A.; Titibali, R.W.; Kostadinova, S. Characterization of a phospholipase C produced by Pseudomaonas fluorescens (1996), New Microbiol., 19, 113-121.
[Lee 1994] Lee, C.W.; Lee, K.H.; Rhee, S.G. Characterization of phospholipase C isoenzymes in bovine retina: Purification of phospholipase C-beta 4 (1994), Methods Enzymol., 238, 227-237.
[Bahk 1994] Bahk, Y.Y.; Lee, Y.H.; Ryu, S.H.; Suh, P.G. Overexpression and biochemical characterization of phospholipase C-beta 1a and -beta 1b (1994), Mol. Cells, 4, 361-367.
[Alam 1993] Alam, S.; Banno, Y.; Nozawa, Y. Purification and characterization of phospholipase C preferentially hydrolysing phosphatidylcholine in Tetrahymena membranes (1993), J. Eukaryot. Microbiol., 40, 775-781.
[Im 1992] Im, M.J.; Gray, C.; Rim, A.J. Characterization of a phospholipase C activity regulated by the purified Gh in reconstitution systems (1992), J. Biol. Chem., 267, 8887-8894.
[Geoffroy 1991] Geoffroy, C.; Raveveau, J.; Beretti, J.L.; Lecroisey, A.; Vazquez-Boland, J.A.; Alouf, J.E.; Berche, P. Purification and characterization of an extracellular 29-kilodalton phospholipase C from Listeria monocytogenes (1991), Infect. Immun., 59, 2382-2388.
[Baine 1988] Baine, W.B. A phospholipase C fron the Dallas IE strain of Legionella pneumophila serogroup. V. Purification and characterization of conditions for optimal activity with an artificial substrate (1988), J. Gen. Microbiol., 134, 489-498.
[Fox 1986] Fox, J.A.; Duszenko, M.; Ferguson, M.A.J.; Low, M.G.; Cross, G.A.M. Purification and characterization of a novel glycan-phosphatidylinositol-specific phospholipase C from Trypanosoma brucei (1986), J. Biol. Chem., 261, 15767-15771.
[Krug 1984] Krug, E.; Kent, C. Phospholipase C from Clostridium perfringens: Preparation and characterization of homogenous enzyme (1984), Arch. Biochem. Biophys., 231, 400-410.
[Berka 1982] Berka, R.M.; Vasil, M.L. Phospholipase C (heat-labile hemolysin) of Pseudomonas aeruginosa: Purification and preliminary characterization (1982), J. Bacteriol., 152, 239-245.
[Takahashi 1981] Takahashi, T.; Sugahara, T.; Ohsaka, A. Phospholipase C from Clostridium perfringens (1981), Methods Enzymol., 71, 710-725.
[Little 1981] Little, C. Phospholipase C from Bacillus cereus (1981), Methods Enzymol., 71, 725-730.
[Matsuzawa 1980] Matsuzawa, Y.; Hostetler, K.Y. Properties of phospholipase C isolated from rat liver lysosomes (1980), J. Biol. Chem., 255, 646-652.
[Little 1979] Little, C.; Johansen, S. Unfolding and refolding of phospholipase C from Bacillus cereus in solutions of guanidinium chloride (1979), Biochem. J., 179, 509-514.
[Yamakawa 1977] Yamakawa, Y.; Ohsaka, A. Purification and some properties of phospholipase C (a-toxin) of Clostridium perfringens (1977), J. Biochem., 81, 115-126.
[Otnaess 1977] Otnaess, A.B.; Little, C.; Sletten, K.; Wallin, R.; Johnsen, S.; Flengsrud, R.; Prydz, H. Some characteristics of phospholipase C from Bacillus cereus (1977), Eur. J. Biochem., 79, 459-468.
[Sonoki 1976] Sonoki, S.; Ikezawa, H. Studies on phospholipase C from Pseudomonas aureofaciens. Further studies on the properties of the enzyme (1976), J. Biochem., 80, 361-366.
[Sonoki 1975] Sonoki, S.; Ikezawa, H. Studies on phospholipase C from Pseudomonas aureofaciens. Purification and some properties of phospholipase C (1975), Biochim. Biophys. Acta, 403, 412-424.
[Okawa 1975] Okawa, Y.; Yamaguchi, T. Studies on phospholipases from Streptomyces. Purification and properties of Streptomyces hachijoensis phospholipase C (1975), J. Biochem., 78, 537-545.
[Zwaal 1974] Zwaal, R.F.A.; Roelofsen, B. Phospholipase C (phosphatidylcholine cholinephosphohydrolase, EC 3.1.4.3) from Bacillus cereus (1974), Methods Enzymol., 32, 154-161.
[Shiloach 1973] Shiloach, J.; Bauer, S.; Vlodavsky, I.; Selinger, Z. Phospholipase C from Bacillus cereus: Production, purification, and properties (1973), Biotechnol. Bioeng., 15, 551-560.
[Hansen 1993a] Hansen, S.; Hough, E.; Svensson, L.A.; Wong, Y.L.; Martin, S.F. Crystal structure of phospholipase C from Bacillus cereus complexed with a substrate analogue (1993), J. Mol. Biol., 234, 179-189.
[Hansen 1993b] Hansen, S.; Hansen, L.K.; Hough, E. The crystal structure of tris-inhibited phospholipase C from Bacillus cereus at 1.9 A resolution. The nature of the metal ion in site 2 (1993), J. Mol. Biol., 231, 870-876.
[Hansen 1992] Hansen, S.; Hansen, L.K.; Hough, E. Crystal structures of phosphate, iodide and iodate-inhibited phospholipase C from Bacillus cereus and structural investigations of the binding of reaction products and a substrate analogue (1992), J. Mol. Biol., 225, 543-549.
[Haftendorn 2002] Haftendorn, R.; Ulbrich-Hofmann, R. Activity of phospholipase C in two-phase systems (2002), Anal. Biochem., 306, 144-147.
[Martin 2000] Martin, S.F.; Follows, B.C.; Hergenrother, P.J.; Trotter, B.K. The choline binding site of phospholipase C (Bacillus cereus): insights into substrate specificity (2000), Biochemistry, 39, 3410-3415.
[Hanada 2002] Hanada, K.; Palacpac, N.M.Q.; Magistrado, P.A.; Kurokawa, K.; Rai, G.; Sakata, D.; Hara, T.; Horii, T.; Nishijima, M.; Mitamura, T. Plasmodium falciparum phospholipase C hydrolyzing sphingomyelin and lysocholinephospholipids is a possible target for malaria chemotherapy (2002), J. Exp. Med., 195, 23-34.
[Ramoni 2001] Ramoni, C.; Spadaro, F.; Menegon, M.; Podo, F. Cellular localization and functional role of phosphatidylcholine-specific phospholipase C in NK cells (2001), J. Immunol., 167, 2642-2650.
[Dubouix 2004] Dubouix, A.; Nieto, M.; Fauvel, J.; Chap, H.; Marty, N.; Salles, J.P.; Gaits, F. A simple and reliable method for rapid production and purification of Pseudomonas aeruginosa haemolytic phospholipase C (2004), Lett. Appl. Microbiol., 38, 191-196.
[Weingart 1999] Weingart, C.L.; Hooke, A.M. A nonhemolytic phospholipase C from Burkholderia cepacia (1999), Curr. Microbiol., 38, 233-238.
[Johansen 1996] Johansen, K.A.; Gill, R.E.; Vasil, M.L. Biochemical and molecular analysis of phospholipase C and phospholipase D activity in mycobacteria (1996), Infect. Immun., 64, 3259-3266.
[Lucchesi 1994] Lucchesi, G.I.; Domenech, C.E. A simple and reliable method for the purification of Pseudomonas aeruginosa phospholipase C produced in a high phosphate medium containing choline (1994), Int. J. Biochem., 26, 155-162.
[Coleman 1983] Coleman, K.; Dougan, G.; Arbuthnott, J.P. Cloning, and expression in Escherichia coli K-12, of the chromosomal hemolysin (phospholipase C) determinant of Pseudomonas aeruginosa (1983), J. Bacteriol., 153, 909-915.
[Ostroff 1990] Ostroff, R.M.; Vasil, A.I.; Vasil, M.L. Molecular comparison of a nonhemolytic and a hemolytic phospholipase C from Pseudomonas aeruginosa (1990), J. Bacteriol., 172, 5915-5923.
[Berk 1964] Berk, R.S. Partial purification of the extracellular hemolysin of Pseudomonas aeruginosa (1964), J. Bacteriol., 88, 559-565.
[Korbsrisate 1999] Korbsrisate, S.; Suwanasai, N.; Leelaporn, A.; Ezaki, T.; Kawamura, Y.; Sarasombath, S. Cloning and characterization of a nonhemolytic phospholipase C gene from Burkholderia pseudomallei (1999), J. Clin. Microbiol., 37, 3742-3745.
[Chin 1988] Chin, J.C.; Watts, J.E. Biological properties of phospholipase C purified from a fleecerot isolate of Pseudomonas aeruginosa (1988), J. Gen. Microbiol., 134, 2567-2575.
[Stonehouse 2002] Stonehouse, M.J.; Cota-Gomez, A.; Parker, S.K.; Martin, W.E.; Hankin, J.A.; Murphy, R.C.; Chen, W.; Lim, K.B.; Hackett, M.; Vasil, A.I.; Vasil, M.L. A novel class of microbial phosphocholine-specific phospholipases C (2002), Mol. Microbiol., 46, 661-676.
[Sakagami 2005] Sakagami, H.; Aoki, J.; Natori, Y.; Nishikawa, K.; Kakehi, Y.; Arai, H. Biochemical and molecular characterization of a novel choline-specific glycerophosphodiester phosphodiesterase belonging to the nucleotide pyrophosphatase/phosphodiesterase family (2005), J. Biol. Chem., 280, 23084-23093.
[Sugimori 2006] Sugimori, D.; Nakamura, M. Partial purification and some properties of a phospholipase C from Pseudomonas sp. strain KS3.2 (2006), Biosci. Biotechnol. Biochem., 70, 535-537.
[Seo 2005] Seo, J.S.; Kim, M.S.; Lee, S.H.; Kim, K.H.; Lee, H.H.; Jeong, H.D.; Chung, J.K. Uronema marinum: identification and biochemical characterization of phosphatidylcholine-hydrolyzing phospholipase C (2005), Exp. Parasitol., 110, 22-29.
[Rastogi 2005] Rastogi, A.; Hutchinson, T.E.; Pereira, B.M.J. Phospholipase C from two bacterial strains acts differently on pure phospholipids and membrane bound glycosylphosphatidylinositol (GPI) anchors (2005), Indian J. Biochem. Biophys., 42, 92-99.
[Durban 2007] Durban, M.A.; Silbersack, J.; Schweder, T.; Schauer, F.; Bornscheuer, U.T. High level expression of a recombinant phospholipase C from Bacillus cereus in Bacillus subtilis (2007), Appl. Microbiol. Biotechnol., 74, 634-639.
[Korbsrisate 2007] Korbsrisate, S.; Tomaras, A.P.; Damnin, S.; Ckumdee, J.; Srinon, V.; Lengwehasatit, I.; Vasil, M.L.; Suparak, S. Characterization of two distinct phospholipase C enzymes from Burkholderia pseudomallei (2007), Microbiology, 153, 1907-1915.
[Mo 2009] Mo, S.; Kim, J.H.; Cho, K.W. A novel extracellular phospholipase C purified from a marine bacterium, Pseudoalteromonas sp. J937 (2009), Biotechnol. Lett., 31, 89-94.
[Rossignol 2008] Rossignol, G.; Merieau, A.; Guerillon, J.; Veron, W.; Lesouhaitier, O.; Feuilloley, M.G.; Orange, N. Involvement of a phospholipase C in the hemolytic activity of a clinical strain of Pseudomonas fluorescens (2008), BMC Microbiol., 8, 189.
[Spadaro 2008] Spadaro, F.; Ramoni, C.; Mezzanzanica, D.; Miotti, S.; Alberti, P.; Cecchetti, S.; Iorio, E.; Dolo, V.; Canevari, S.; Podo, F. Phosphatidylcholine-specific phospholipase C activation in epithelial ovarian cancer cells (2008), Cancer Res., 68, 6541-6549.
[Srinivas 2008] Srinivas, M.; Rajakumari, S.; Narayana, Y.; Joshi, B.; Katoch, V.M.; Rajasekharan, R.; Balaji, K.N. Functional characterization of the phospholipase C activity of Rv3487c and its localization on the cell wall of Mycobacterium tuberculosis (2008), J. Biosci., 33, 221-230.
[Yin 2009] Yin, X.; Eckberg, W.R. Characterization of phospholipases C beta and gamma and their possible roles in Chaetopterus egg activation (2009), Mol. Reprod. Dev., 76, 460-470.
[Urbina 2011] Urbina, P.; Collado, M.I.; Alonso, A.; Goni, F.M.; Flores-Diaz, M.; Alape-Giron, A.; Ruysschaert, J.M.; Lensink, M.F. Unexpected wide substrate specificity of C. perfringens alpha-toxin phospholipase C (2011), Biochim. Biophys. Acta, 1808, 2618-2627.
[Ibarguren 2011] Ibarguren, M.; Lopez, D.J.; Montes, L.R.; Sot, J.; Vasil, A.I.; Vasil, M.L.; Goni, F.M.; Alonso, A. Imaging the early stages of phospholipase C/sphingomyelinase activity on vesicles containing coexisting ordered-disordered and gel-fluid domains (2011), J. Lipid Res., 52, 635-645.
[Zavaleta-Pastor 2010] Zavaleta-Pastor, M.; Sohlenkamp, C.; Gao, J.; Guan, Z.; Zaheer, R.; Finan, T.; Raetz, C.; Lopez-Lara, I.; Geiger, O. Sinorhizobium meliloti phospholipase C required for lipid remodeling during phosphorus limitation (2010), Proc. Natl. Acad. Sci. USA, 107, 302-307.
[Aurass 2013] Aurass, P.; Schlegel, M.; Metwally, O.; Harding, C.R.; Schroeder, G.N.; Frankel, G.; Flieger, A. The Legionella pneumophila Dot/Icm-secreted effector PlcC/CegC1 together with PlcA and PlcB promotes virulence and belongs to a novel zinc metallophospholipase C family present in bacteria and fungi (2013), J. Biol. Chem., 288, 11080-11092.
[Pokotylo 2013] Pokotylo, I.; Pejchar, P.; Potocky, M.; Kocourkova, D.; Krckova, Z.; Ruelland, E.; Kravets, V.; Martinec, J. The plant non-specific phospholipase C gene family. Novel competitors in lipid signalling (2013), Prog. Lipid Res., 52, 62-79.
[Hu 2015] Hu, L.; Xue, F.; Li, W.; Wang, E.; Xu, Z.; Li, L.; Zhou, Y.; Jia, G.; Diao, X.; Ma, Y.; Chen, M. Cloning and functional analysis of nonspecific phospholipase C gene SiNPC4 in foxtail millet (Setaria italic) (2015), Acta Agron. Sinica, 41, 1017-1026 .
[Huang 2016] Huang, Q.; Gershenson, A.; Roberts, M.F. Recombinant broad-range phospholipase C from Listeria monocytogenes exhibits optimal activity at acidic pH (2016), Biochim. Biophys. Acta, 1864, 697-705 .
[Song 2017] Song, J.; Zhou, Y.; Zhang, J.; Zhang, K. Structural, expression and evolutionary analysis of the non-specific phospholipase C gene family in Gossypium hirsutum (2017), BMC Genomics, 18, 979 .
[Elena 2016] Elena, C.; Ravasi, P.; Cerminati, S.; Peiru, S.; Castelli, M.; Menzella, H. Pichia pastoris engineering for the production of a modified phospholipase C (2016), Process Biochem., 51, 1935-1944 .
[Elena 2017] Elena, C.; Cerminati, S.; Ravasi, P.; Rasia, R.; Peiru, S.; Menzella, H.; Castelli, M. B. cereus phospholipase C engineering for efficient degumming of vegetable oil (2017), Process Biochem., 54, 67-72 .